RHEA:36199: a 1-O-(1Z-alkenyl)-sn-glycero-3-phosphoethanolamine + H2O = 1-O-(1Z-alkenyl)-sn-glycerol + phosphoethanolamine + H(+)

Participants:
- a 1-O-(1Z-alkenyl)-sn-glycero-3-phosphoethanolamine [1-(Z)-alk-1-enyl-sn-glycero-3-phosphoethanolamine zwitterion]: CHEBI:77288; formula C7H15NO6PR, charge 0; SMILES */C=C\OC[C@@H](O)COP(=O)([O-])OCC[NH3+]
- H2O [water]: CHEBI:15377; formula H2O, charge 0; SMILES O
- 1-O-(1Z-alkenyl)-sn-glycerol [1-(Z)-alk-1-enyl-sn-glycerol]: CHEBI:77297; formula C5H9O3R, charge 0; SMILES */C=C\OC[C@@H](O)CO
- phosphoethanolamine [O-phosphonatoethanaminium(1−)]: CHEBI:58190; formula C2H7NO4P, charge -1; SMILES [NH3+]CCOP(=O)([O-])[O-]
- H(+) [hydron]: CHEBI:15378; formula H, charge 1; SMILES [H+]
Reaction SMILES (left to right): */C=C\OC[C@@H](O)COP(=O)([O-])OCC[NH3+].[H]O[H]>>*/C=C\OC[C@@H](O)CO.[NH3+]CCOP(=O)([O-])[O-].[H+]
Status: approved, chemically balanced.
Cross-references: KEGG R07380
